Pathway figure: Mechanism by which phloroglucinol prevents UVB-induced oxidative damage via the activation of the Nrf2/Ogg1 signaling pathway
Paper: Phloroglucinol Attenuates Ultraviolet B-Induced 8-Oxoguanine Formation in Human HaCaT Keratinocytes through Akt and Erk-Mediated Nrf2/Ogg1 Signaling Pathways. Mei Jing Piao, et al. Biomol Ther (Seoul). 2021 Jan 1;29(1):90-97. PMC7771840, Fig. 7
Candidate Homo sapiens genes, from OCR of the figure and alias matching: AKT2, AKT3, AKT1, MAPK3, MAPK1, PIK3CA, PIK3CG, PIK3R3, PIK3R4, PIK3CB, PIK3CD, PIK3R5, PIK3R6, KEAP1, OGG1

Caption: Schematic diagram of the mechanism by which phloroglucinol prevents UVB-induced oxidative damage via the activation of the Nrf2/Ogg1 signaling pathway. Phloroglucinol induces Akt and Erk phosphorylation, and activated Akt and Erk promote Nrf2 translocation to the nucleus. Nrf2 binds to the Ogg1 promoter, thus increasing Ogg1 expression and activity, which ultimately leads to the removal of UVB-induced 8-oxoG.
